SynGO synapse annotation of Sh3kbp1
Organism: Rattus norvegicus
Type: Gene Ontology causal activity model
Rationale: Figure 4a: Both CIN85 (SH3KBP1) and dendrin (DDN) were detected in various synaptic biochemical fractions of rat brain, including the postsynaptic density fraction. Figure 4b: CIN85 (SH3KBP1) synaptic localization was shown using immunofluorescence labeling with confocal imaging of CIN85 and synaptophysin (SYP) in rat hippocampal neurons. The imaging resolution is too low to narrow down localization to pre- and/or post-synapse.. Experimental description: Figure 4 legend: "Immunofluorescence of endogenous CIN85 and synaptophysin in rat hippocampal neurons" M&M: "Rabbit anti-dendrin and anti-CIN85 antibodies were raised against the products of pGex4T-1 dendrin-C and pET32a-CIN85."

Annotated activities:
1. activity of Sh3kbp1 [cell fractionation, confocal microscopy, immunodetection assay, qualitative western immunoblotting: PMID 16751601]
   occurs in: synapse [PMID 16751601]

Gene products: Sh3kbp1